Uncharacterized isomerase YNR071C (YNR071C, UniProt P53757)

Organism: Saccharomyces cerevisiae S288C
EC: 5.-.-.-
General function: carbohydrate metabolic process

Reactions:
Alpha-D-Glucose <=> Beta-D-Glucose

Pathways:
Glycolysis I (PW002386)

Metabolites:
Beta-D-Glucose; Alpha-D-Glucose

Gene Ontology:
Function: carbohydrate metabolic process; carbohydrate binding; isomerase activity